Organism: Homo sapiens
Category: Metabolite Pathway / Metabolic

Description
Polythiazide is a drug that is not metabolized by the human body as determined by current research and biotransformer analysis. Polythiazide passes through the liver and is then excreted from the body mainly through the kidney.

Proteins
Solute carrier organic anion transporter family member 1B1 (SLCO1B1, Q9Y6L6)

Compounds and other labels in the diagram
Liver; Polythiazide

References
PMID 29126136, PMID 10358072, PMID 10601278, PMID 10644574

Pathway: Polythiazide Drug Metabolism (SMP0130761, PW132429)